MNXR179828: R_R05963_c

Reaction: a globoside Gb4Cer (d18:1(4E)) + H2O = N-acetyl-alpha-D-galactosamine + Globotriaosylceramide
Not balanced or not checked.
Compounds:
- a globoside Gb4Cer (d18:1(4E)) (MNXM1104521; chebi:18259), C45H79N2O23*, charge 0, SMILES [*]C(=O)N[C@@H](CO[C@@H]1O[C@H](CO)[C@@H](O[C@@H]2O[C@H](CO)[C@H](O[C@H]3O[C@H](CO)[C@H](O)[C@H](O[C@@H]4O[C@H](CO)[C@H](O)[C@H](O)[C@H]4NC(C)=O)[C@H]3O)[C@H](O)[C@H]2O)[C@H](O)[C@H]1O)[C@H](O)/C=C/CCCCCCCCCCCCC
- H2O (WATER; mnx:WATER), H2O, charge 0, SMILES [H]O[H]
- N-acetyl-alpha-D-galactosamine (MNXM1105934; chebi:40356), C8H15NO6, charge 0, SMILES CC(=O)N[C@@H]1[C@@H](O)[C@@H](O)[C@@H](CO)O[C@@H]1O
- Globotriaosylceramide (MNXM162259; seedM:cpd21577)

The same reaction in each source database:
- ModelSEED rxn31484 (R_R05963_c): H2O + Globoside = N-Acetyl-D-chondrosamine + Globotriaosylceramide
